Organism: Homo sapiens
EC: 1.8.3.2
Location: Peripheral membrane protein; Endoplasmic reticulum membrane; Lumenal side
General function: Involved in protein binding
Specific function: Essential oxidoreductase that oxidizes proteins in the endoplasmic reticulum to produce disulfide bonds. Acts by oxidizing directly P4HB/PDI isomerase through a direct disulfide exchange. Does not act as a direct oxidant of folding substrate, but relies on P4HB/PDI to transfer oxidizing equivalent. Associates with ERP44 but not with GRP54, demonstrating that it does not oxidize all PDI related proteins and can discriminate between PDI and related proteins. Its reoxidation probably involves electron transfer to molecular oxygen via FAD. Acts independently of glutathione. May be responsible for a significant proportion of reactive oxygen species (ROS) in the being a source of oxidative stress. Required for the folding of cell, thereby being a source of oxidative stress
Domains: ERO1 (PF04137)

Associated metabolites
FAD

Gene Ontology
Component: endoplasmic reticulum membrane; organelle membrane; membrane; cell part
Function: oxidoreductase activity, acting on a sulfur group of donors, disulfide as acceptor; oxidoreductase activity, acting on a sulfur group of donors; fad or fadh2 binding; oxidoreductase activity; adenyl nucleotide binding; purine nucleoside binding; protein binding; nucleoside binding; catalytic activity; binding
Process: protein thiol-disulfide exchange; protein folding; cellular protein metabolic process; protein metabolic process; metabolic process; macromolecule metabolic process; oxidation reduction

References
PMID 15489334, PMID 16710414, PMID 16263699, PMID 11847130, PMID 10818100, PMID 11707400, PMID 12752442, PMID 15161913

Protein: ERO1-like protein beta (gene ERO1LB, UniProt Q86YB8, HMDBP08270, locus 1q42.2-q43); also called ERO1-L-beta, Endoplasmic oxidoreductin-1-like protein B, Oxidoreductin-1-L-beta